PRRX2
Organism: Homo sapiens
Identifier: Q99811
Protein name: Paired mesoderm homeobox protein 2

Regulation collected from pathway and interaction resources:
1. AR (Androgen receptor) regulates transcription of PRRX2 [HTRIdb; PMID 20610535]

Intercellular roles and location: intracellular